Complex: FLCN-FNIP GTPase-activating complex, FNIP2 variant
Organism: Homo sapiens
Complex Portal accession: CPX-2440
Also called: FNIP-folliculin RagC/D GAP complex

GTPase-activating complex which specifically stimulates GTP hydrolysis by RRAGC or RRAGD in the RAG guanosine triphosphatase complexes (CPX-2542, CPX-2513, CPX-2514, CPX-767) promoting the conversion to the GDP-bound state of RRAGC or RRAGD and thereby activating the kinase activity of mTORC1. Membrane sequestration of the FLCN-FNIP complex by GABARAP family members uncouples its regulation of RRAGC/RRAGD resulting in impaired substrate-specific mTOR-dependent phosphorylation of transcription factor TFE3 (P19532) and TFEB (P19484) which act as master regulators of lysosomal biogenesis, autophagy, lysosomal exocytosis, lipid catabolism, energy metabolism and immune response.

Gene Ontology: FNIP-folliculin RagC/D GAP (GO:1990877); cytoplasm (GO:0005737); negative regulation of TOR signaling (GO:0032007)

Components:
1. FLCN (Folliculin, UniProt Q8NFG4)
2. FNIP2 (Folliculin-interacting protein 2, UniProt Q9P278)

Reactome: R-HSA-9640226
Evidence: physical interaction evidence used in manual assertion (ECO:0000353); intact:EBI-26361675
References: PMID 34597140, PMID 31672913, PMID 18403135, PMID 24095279